# Intellectual developmental disorder with short stature
KEGG disease H02346
Category: Congenital malformation

Intellectual developmental disorder (IDD) with short stature is a group of disorders characterized by developmental delay and intellectual disability. Some of them have complications in addition to short stature. Several underlying genetic causes of these diseases have been identified.

## Genes
- (IDDSFAS) FBXL3 (F-box and leucine rich repeat protein 3)
- (IDDABS) PUS7 (pseudouridine synthase 7)
- (IDDSSBA) IQSEC1 (IQ motif and Sec7 domain ArfGEF 1)
- (IDDSSA) WIPI2 (WD repeat domain, phosphoinositide interacting 2)

## Pathways
- Circadian rhythm (hsa04710)
- Endocytosis (hsa04144)
- Autophagy - animal (hsa04140)

## Parent group
- Syndromic intellectual developmental disorder

## Subgroups
- IDD with short stature, facial anomalies, and speech defects (IDDSFAS)
- IDD with abnormal behavior, microcephaly, and short stature (IDDABS)
- IDD with short stature and behavioral abnormalities (IDDSSBA)
- IDD with short stature and variable skeletal anomalies (IDDSSA)

## Classification
- Human diseases in ICD-11 classification > 20 Developmental anomalies > LD90  Conditions with disorders of intellectual development as a relevant clinical feature

## Cross-references
- ICD-11: LD90.Y
- OMIM: 606220 618342 618687 618453

## References
- Ansar M et al. Biallelic variants in FBXL3 cause intellectual disability, delayed motor development and short stature. Hum Mol Genet 28:972-979 (2019) doi:10.1093/hmg/ddy406
- Godinho SI et al. The after-hours mutant reveals a role for Fbxl3 in determining mammalian circadian period. Science 316:897-900 (2007) doi:10.1126/science.1141138
- de Brouwer APM et al. Variants in PUS7 Cause Intellectual Disability with Speech Delay, Microcephaly, Short Stature, and Aggressive Behavior. Am J Hum Genet 103:1045-1052 (2018) doi:10.1016/j.ajhg.2018.10.026
- Ansar M et al. Bi-allelic Variants in IQSEC1 Cause Intellectual Disability, Developmental Delay, and Short Stature. Am J Hum Genet 105:907-920 (2019) doi:10.1016/j.ajhg.2019.09.013
- Jelani M et al. A mutation in the major autophagy gene, WIPI2, associated with global developmental abnormalities. Brain 142:1242-1254 (2019) doi:10.1093/brain/awz075
